S-adenosyl-L-methionine:glucuronoxylan-D-glucuronate 4-O-methyltransferase
KEGG reaction R04332

[Equation]
S-Adenosyl-L-methionine + Glucuronoxylan D-glucuronate <=> S-Adenosyl-L-homocysteine + Glucuronoxylan 4-O-methyl-D-glucuronate

[Compounds]
  S-Adenosyl-L-methionine (C00019, C15H22N6O5S)
  S-Adenosyl-L-homocysteine (C00021, C14H20N6O5S)
  Glucuronoxylan D-glucuronate (C03866, (C21H32O18)n)
  Glucuronoxylan 4-O-methyl-D-glucuronate (C04459, (C22H34O18)n)

[Substrate-product pairs]
  S-Adenosyl-L-methionine / S-Adenosyl-L-homocysteine (RC00003)
  Glucuronoxylan D-glucuronate / Glucuronoxylan 4-O-methyl-D-glucuronate (RC00466)

[Enzymes]
  glucuronoxylan 4-O-methyltransferase (EC 2.1.1.112)

[Cross-references]
  RHEA: 20416
